Possible Homo sapiens genes, matched automatically to the figure's text: TCIRG1, HLA-A, PDIA3, NAPA, HLA-B, B2M, CANX, TAP1, LAMP2, TAPBP, CALR, PSMB6, PSMB9, TUBB, TAP2, DYNLL1, COPE, DNM2, VAMP3

Caption: Networks generated by Cytoscape using IPA analysis data showing the (A) the MHC I presentating cluster, (B) Phagosome maturation cluster, (C) Caveolin endocytosis cluster. Nodes in red indicate proteins significantly enriched in siCECR1 MQs (P < 0.05). Green nodes indicate proteins present in both siSham and siCECR1 transfected MQs (n.s.). Connections indicate associations between individual proteins (either co-expression, co-localization, direct binding or pathway involvement).
Paper: Comparative proteomic analysis of cat eye syndrome critical region protein 1- function in tumor-associated macrophages and immune response regulation of glial tumors. Changbin Zhu, et al. Oncotarget. 2018 Sep 11;9(71):33500-33514. PMC6173361, F3
Pathway figure: Comparative proteomic analysis of cat eye syndrome critical region protein 1- function in tumor-associated macrophages and immune response regulation of glial tumors
